RPS25: pathway-derived functional interactions
Reactome functional interaction network. Organism: Homo sapiens.

- RPS25 acts on [catalysis, same complex, shared input] EEF1A1, EIF2S1, EIF2S2, EIF2S3.
- RPS25 acts on and is acted on by [catalysis, same complex, shared input] FAU, RPL10, RPL10A, RPL11, RPL12, RPL13, RPL13A, RPL14, RPL15, RPL17, RPL18, RPL18A, RPL19, RPL21, RPL22, RPL23, RPL23A, RPL24, RPL26, RPL27, RPL27A, RPL28, RPL29, RPL3, RPL30, RPL31, RPL32, RPL34, RPL35, RPL35A, RPL36, RPL36A, RPL37, RPL37A, RPL38, RPL39, RPL4, RPL41, RPL5, RPL6, RPL7, RPL7A, RPL8, RPL9, RPLP0, RPLP1, RPLP2, RPS10, RPS11, RPS12, RPS13, RPS14, RPS15, RPS15A, RPS16, RPS17, RPS18, RPS19, RPS2, RPS20, RPS21, RPS23, RPS24, RPS26, RPS27, RPS27A, RPS28, RPS29, RPS3, RPS3A, RPS4X, RPS4Y1, RPS5, RPS6, RPS7, RPS8, RPS9, RPSA, UBA52.
- RPS25 is acted on by [activation, same complex, shared input] CSNK1D, CSNK1E.
- RPS25 is acted on by [activation, shared input] EIF5.
- RPS25 is acted on by [activation] BUD23, DNAJC3, GRSF1.
- RPS25 is acted on by [catalysis, same complex, shared input] NOB1, SECISBP2.
- RPS25 is acted on by [catalysis] SEC11A, SEC11C, SPCS1, SPCS2, SPCS3.
- RPS25 is functionally linked, without direction, to [same complex, shared input] CASC3, DDOST, EEFSEC, EIF1AX, EIF3A, EIF3B, EIF3C, EIF3D, EIF3E, EIF3F, EIF3G, EIF3H, EIF3I, EIF3J, EIF3K, EIF3L, EIF3M, EIF4A1, EIF4A2, EIF4A3, EIF4B, EIF4E, EIF4G1, EIF4H, EIF5B, ETF1, GSPT1, GSPT2, IMPACT, MAGOH, MAGOHB, NCBP1, NCBP2, PABPC1, PPP2CA, PPP2R1A, PPP2R2A, RBM8A, RNPS1, RPN1, RPN2, SEC61B, SEC61G, SMG1, SMG5, SMG6, SMG7, SMG8, SMG9, SRP14, SRP19, SRP54, SRP68, SRP72, SRP9, SRPRA, SRPRB, SSR1, SSR2, SSR3, SSR4, TRAM1, UPF1, UPF2, UPF3A, UPF3B.
- RPS25 is functionally linked, without direction, to [same complex] BYSL, EIF2AK4, GCN1, LTV1, PNO1, RIOK1, RIOK2, RPP14, RPP21, RPP25, RPP30, RPP38, RPP40, TSR1.
- RPS25 is functionally linked, without direction, to [shared input] DCP1A, EEF2, PNRC2, RIOK3.